# CDK5+CDK5R1
Organism: Homo sapiens
Identifier: complex of Q00535_Q15078

Regulation collected from pathway and interaction resources:
1. CAPN1 (Calpain-1 catalytic subunit) activates CDK5+CDK5R1 [SIGNOR; PMID 25969760]
2. CAPN2 (Calpain-2 catalytic subunit) activates CDK5+CDK5R1 [SIGNOR; PMID 25969760]
3. CAPN3 (Calpain-3) activates CDK5+CDK5R1 [SIGNOR; PMID 25969760]

Intercellular roles and location: intracellular